Hectd3 (HECT domain E3 ubiquitin protein ligase 3)
Mus musculus, UbiBrowser, known E3 ligase substrates

E3 family: HECT

Substrates (5):
- Malt1 (MALT1 paracaspase): PMID 30741923
- Stat3 (signal transducer and activator of transcription 3): Moreover, Stat3 K180 and Malt1 K648 are targeted by Hectd3 for non-degradative polyubiquitination to mediate robust generation of RORgammat+IL-17Ahi effector CD4+ T cells; PMID 30741923
- Stx8 (syntaxin 8): PMID 22199232
- Traf3 (TNF receptor-associated factor 3): HECTD3 regulated type I IFN production by mediating K63-linked polyubiquitination of TRAF3 at residue K138; PMID 29920190
- Triobp (TRIO and F-actin binding protein): PMID 22199232
